benzamil
organism not stated, Comparative Toxicogenomics Database, MeSH C013407

Interactions in context:
- benzamil results in decreased activity of [SCNN1A protein binds to SCNN1B protein binds to SCNN1G protein] (PMID 18024548)
